Key Role of NAD+ in Anti-Tumor Immune Response: An Update
The Key Role of NAD+ in Anti-Tumor Immune Response: An Update. Fabio Morandi, et al. Front Immunol. 2021;12:658263. PMC8082456, F1

The role of cADP ribose synthase and cGAS/STING pathway in the inhibition of anti-tumor immune response. This cartoon describes the mechanism(s) underlying the inhibition of the immune response against tumor cells by CD38. On one hand, CD38 co-operates with other ectoenzymes (CD203a/ENPP1, CD73, CD39) in the production of the immunosuppressive molecule ADO. On the other hand, CD38 depletes NAD+ from the extracellular environment, especially in conditions with low pH and hypoxia, thus inhibiting tumor cell lysis. cGAS (on the left) metabolizes 2’,3’cyclic GMP-AMP (cGAMP) dinucleotide also acting as modulator of the immune system. Hydrolysis of cGAMP by CD203a/ENPP1 attenuates cGAS-STING signaling and the cleavage of NAD+.

Text mining of the figure suggests these Homo sapiens genes: CD38, CGAS, ADO
Text mining of the figure suggests these Mus musculus genes: Cd38, Cgas, Ado
